# PEDUNCLE

Organism: Arabidopsis thaliana
Source: PlantGSEA

PO:0009053 peduncle

Genes (29):
- CML23 (calmodulin like 23)
- FLA11 (FASCICLIN-like arabinogalactan-protein 11)
- ABCB15 (ABC transporter family protein)
- FLA12 (FASCICLIN-like arabinogalactan-protein 12)
- AT2G31690 (alpha/beta-Hydrolases superfamily protein)
- OPR1 (12-oxophytodienoate reductase 1)
- SGF29b (SGF29 tudor-like domain-containing protein)
- PMT5 (polyol/monosaccharide transporter 5)
- AT2G22760 (basic helix-loop-helix (bHLH) DNA-binding superfamily protein)
- NAC083 (NAC domain containing protein 83)
- SGF29a (SGF29 tudor-like domain-containing protein)
- AT5G24820 (Eukaryotic aspartyl protease family protein)
- ABCB11 (P-glycoprotein 11)
- NAC012 (NAC domain containing protein 12)
- SHP1 (K-box region and MADS-box transcription factor family protein)
- ARGAH1 (arginase)
- HB-12 (homeobox 12)
- SPR1 (spiral1)
- WOX4 (WUSCHEL related homeobox 4)
- ERF38 (ERF family protein 38)
- OCT1 (organic cation/carnitine transporter1)
- PGR5 (proton gradient regulation 5)
- ARA12 (Subtilase family protein)
- OFP1 (ovate family protein 1)
- BAN (NAD(P)-binding Rossmann-fold superfamily protein)
- DEL2 (DP-E2F-like 2)
- MYB46 (myb domain protein 46)
- XTH15 (xyloglucan endotransglucosylase/hydrolase 15)
- EGY1 (Peptidase M50 family protein)

Collection: other
